Regulation of odontoblast differentiation enabled by axin2 Drer
GO-CAM causal activity model. Organism: Danio rerio.

Activities:
1. activity of axin2 [PMID 40574420]
   is causally upstream of or within regulation of odontoblast differentiation [PMID 40574420]

2. activity of axin2 [PMID 40574420]
   is causally upstream of or within regulation of Wnt signaling pathway [PMID 40574420]

Gene products: axin2